Nitrate and nitrite ammonification

Functional roles, each with the reactions it catalyses.

Cytochrome c552 precursor (EC 1.7.2.2)
  2 H2O + NH3 + 6 Cytochrome c3+ <=> H+ + Nitrite + 6 Cytochrome c2+ (rxn03978)
Assimilatory nitrate reductase large subunit (EC:1.7.99.4)
  3 NADH + 4 H+ + Nitrite => 2 H2O + 3 NAD + NH3 (rxn00568)
  H+ [outside] + Nitrate [inside] + Ubiquinol-8 [inside] <=> H2O [inside] + Nitrite [inside] + Ubiquinone-8 [inside] (rxn10120)
  H+ [outside] + Nitrate [inside] + Menaquinol 8 [inside] => H2O [inside] + Nitrite [inside] + Menaquinone 8 [inside] (rxn10121)
Nitrite reductase [NAD(P)H] large subunit (EC 1.7.1.4)
  3 NADH + 4 H+ + Nitrite => 2 H2O + 3 NAD + NH3 (rxn00568)
  3 NADPH + 4 H+ + Nitrite => 2 H2O + 3 NADP + NH3 (rxn00569)
  H+ [outside] + Nitrate [inside] + Menaquinol 8 [inside] => H2O [inside] + Nitrite [inside] + Menaquinone 8 [inside] (rxn10121)
Nitrite reductase [NAD(P)H] small subunit (EC 1.7.1.4)
  3 NADH + 4 H+ + Nitrite => 2 H2O + 3 NAD + NH3 (rxn00568)
  3 NADPH + 4 H+ + Nitrite => 2 H2O + 3 NADP + NH3 (rxn00569)
Nitrite reductase probable [NAD(P)H] subunit (EC 1.7.1.4)
  3 NADH + 4 H+ + Nitrite => 2 H2O + 3 NAD + NH3 (rxn00568)
  3 NADPH + 4 H+ + Nitrite => 2 H2O + 3 NADP + NH3 (rxn00569)
Nitrite reductase probable electron transfer 4Fe-S subunit (EC 1.7.1.4)
  3 NADH + 4 H+ + Nitrite => 2 H2O + 3 NAD + NH3 (rxn00568)
  3 NADPH + 4 H+ + Nitrite => 2 H2O + 3 NADP + NH3 (rxn00569)
Ferredoxin--nitrite reductase (EC 1.7.7.1)
  2 H2O + NH3 + 6 Oxidizedferredoxin <=> 7 H+ + Nitrite + 6 Reducedferredoxin (rxn05893)
Nitrate/nitrite transporter
  H+ [outside] + Nitrite [outside] <=> H+ [inside] + Nitrite [inside] (rxn05625)
  H+ [outside] + Nitrate [outside] <=> H+ [inside] + Nitrate [inside] (rxn05627)
Cytochrome c-type protein NapC
  H+ [outside] + Nitrate [inside] + Ubiquinol-8 [inside] <=> H2O [inside] + Nitrite [inside] + Ubiquinone-8 [inside] (rxn10120)
Ferredoxin-type protein NapG (periplasmic nitrate reductase)
  H+ [outside] + Nitrate [inside] + Ubiquinol-8 [inside] <=> H2O [inside] + Nitrite [inside] + Ubiquinone-8 [inside] (rxn10120)
Nitrate reductase cytochrome c550-type subunit
  H+ [outside] + Nitrate [inside] + Ubiquinol-8 [inside] <=> H2O [inside] + Nitrite [inside] + Ubiquinone-8 [inside] (rxn10120)
Periplasmic nitrate reductase precursor (EC 1.7.99.4)
  H+ [outside] + Nitrate [inside] + Ubiquinol-8 [inside] <=> H2O [inside] + Nitrite [inside] + Ubiquinone-8 [inside] (rxn10120)
  H+ [outside] + Nitrate [inside] + Menaquinol 8 [inside] => H2O [inside] + Nitrite [inside] + Menaquinone 8 [inside] (rxn10121)
Polyferredoxin NapH (periplasmic nitrate reductase)
  H+ [outside] + Nitrate [inside] + Ubiquinol-8 [inside] <=> H2O [inside] + Nitrite [inside] + Ubiquinone-8 [inside] (rxn10120)
Respiratory nitrate reductase alpha chain (EC 1.7.99.4)
  H+ [outside] + Nitrate [inside] + Ubiquinol-8 [inside] <=> H2O [inside] + Nitrite [inside] + Ubiquinone-8 [inside] (rxn10120)
  H+ [outside] + Nitrate [inside] + Menaquinol 8 [inside] => H2O [inside] + Nitrite [inside] + Menaquinone 8 [inside] (rxn10121)
Respiratory nitrate reductase beta chain (EC 1.7.99.4)
  H+ [outside] + Nitrate [inside] + Ubiquinol-8 [inside] <=> H2O [inside] + Nitrite [inside] + Ubiquinone-8 [inside] (rxn10120)
  H+ [outside] + Nitrate [inside] + Menaquinol 8 [inside] => H2O [inside] + Nitrite [inside] + Menaquinone 8 [inside] (rxn10121)
Respiratory nitrate reductase delta chain (EC 1.7.99.4)
  H+ [outside] + Nitrate [inside] + Ubiquinol-8 [inside] <=> H2O [inside] + Nitrite [inside] + Ubiquinone-8 [inside] (rxn10120)
  H+ [outside] + Nitrate [inside] + Menaquinol 8 [inside] => H2O [inside] + Nitrite [inside] + Menaquinone 8 [inside] (rxn10121)
Respiratory nitrate reductase gamma chain (EC 1.7.99.4)
  H+ [outside] + Nitrate [inside] + Ubiquinol-8 [inside] <=> H2O [inside] + Nitrite [inside] + Ubiquinone-8 [inside] (rxn10120)
  H+ [outside] + Nitrate [inside] + Menaquinol 8 [inside] => H2O [inside] + Nitrite [inside] + Menaquinone 8 [inside] (rxn10121)
Respiratory nitrate reductase subunit, conjectural (EC 1.7.99.4)
  H+ [outside] + Nitrate [inside] + Ubiquinol-8 [inside] <=> H2O [inside] + Nitrite [inside] + Ubiquinone-8 [inside] (rxn10120)
  H+ [outside] + Nitrate [inside] + Menaquinol 8 [inside] => H2O [inside] + Nitrite [inside] + Menaquinone 8 [inside] (rxn10121)

Class: Nitrogen Metabolism